Homologous recombination
Organism: Mus musculus. WikiPathways WP1258.
This pathway was inferred from Homo sapiens pathway WP186(r29610)] with a 100% conversion rate.
Classified as: homologous recombination pathway of double-strand break repair

Homologous recombination, also known as general recombination, is a type of genetic recombination in which nucleotide sequences are exchanged between two similar or identical strands of DNA.

Source: Wikipedia

Steps of the pathway:
- Rad52 is linked to Brca2
- Strand invasion -> Rad54b

Also drawn, without a connecting line: Atm; Rpa1; Rad51; Brca2; Rad52

Gene products (13): Pold3, Rad51, Brca2, Rpa1, Nbn, Rad52, Pold4, Atm, Rad54b, Mre11a, Pold1, Pold2, Rad50

Diagram labels: Damaged chromatid; Sister chromatid
References:
- Bruce Alberts et al. (2002) Molecular Biology of the Cell, 4th edition http://www.ncbi.nlm.nih.gov/bookshelf/br.fcgi?book=mboc4&part=A747#A845.